# BAX-DNAJA1-HSPA1B complex
Organism: Mammalia
Source: CORUM 5.0

Subunits:
- BAX
- DNAJA1
- HSPA1B